Causal activity model. Organism: Danio rerio.

1. activity of alkbh3 [mutant phenotype: PMID 35277482]
   is causally upstream of or within cilium assembly [mutant phenotype: PMID 35277482]
Other statements:
- alkbh3
- cilium assembly
- molecular_function

Gene products: alkbh3

Model: ciliogenesis enabled by alkbh3 (D.rerio)